Caption: Signaling pathway of EML4-ALK activation. EML4, echinoderm microtubule-associated protein like protein 4; ALK, anaplastic lymphoma kinase; ERK, extracellular signal-regulated kinase; PI3K, phosphatidylinositol-3-kinase; mTOR, mammalian targets of rapamycin; JAK, Janus kinase; STAT, signal transducer and activator of transcription; P, phosphorylated.
Paper: Role of STK11 in ALK-positive non-small cell lung cancer. Wen Zhou, et al. Oncol Lett. 2022 Jun;23(6):181. PMC9073580, F1
Pathway figure: STK11 in ALK-positive non-small cell lung cancer
